Lipoprotein biosynthesis (diacylglyceryl transfer) in Finegoldia magna (strain ATCC 29328 / DSM 20472 / WAL 2508) (Peptostreptococcus magnus)

Class: Protein modification

Member: Phosphatidylglycerol--prolipoprotein diacylglyceryl transferase, gene lgt (FMG_0892), UniProt B0S1S0, EC 2.5.1.145
  L-cysteinyl-[prolipoprotein] + a 1,2-diacyl-sn-glycero-3-phospho-(1'-sn-glycerol) = an S-1,2-diacyl-sn-glyceryl-L-cysteinyl-[prolipoprotein] + sn-glycerol 1-phosphate + H(+) [RHEA:56712]
  Location: Cell membrane; Multi-pass membrane protein
  Function: Catalyzes the transfer of the diacylglyceryl group from phosphatidylglycerol to the sulfhydryl group of the N-terminal cysteine of a prolipoprotein, the first step in the formation of mature lipoproteins.
  Evidence for the pathway: by sequence model
